phosphatidylglycerol(1-) (Homo sapiens): relations recorded in Recon X
Pathway Commons derived these pairs by rule from the database's reactions. Any PMIDs belong to those reactions, and may not test the pair.

phosphatidylglycerol(1-) is used to produce cardiolipin [PMID 10799718]; cytidine 5'-monophosphate(2-) [PMID 10799718].
phosphatidylglycerol(1-) reacts with CDP-diacylglycerol(2-) [PMID 10799718].